Vorinostat, an HDAC Inhibitor Attenuates Epidermoid Squamous Cell Carcinoma Growth by Dampening mTOR Signaling Pathway in a Human Xenograft Murine Model
Vorinostat, an HDAC Inhibitor Attenuates Epidermoid Squamous Cell Carcinoma Growth by Dampening mTOR Signaling Pathway in a Human Xenograft Murine Model. Deepali Kurundkar, et al. Toxicol Appl Pharmacol. ;266(2):233-244. PMC3534787, Figure 9

Vorinostat reduces the expressions level of HDAC1&2. Additionally, HDAC3 and HDAC7 protein levels were also diminished in this study. This decrease in HDAC expression leads to enhanced acetylation of histone-H3 and non-histone proteins like p53. Vorinostat treatment reduced cell survival signaling pathways invoked by AKT phosphorylation at Ser473 and Thr308. Concomitant with this, a reduction in mTOR and ERK signaling pathways occur that together blocked growth of invasive cutaneous SCCs.

Possible Homo sapiens genes, matched automatically to the figure's text: PTEN, PI3, MTOR
